EC 1.13.11.31: arachidonate 12-lipoxygenase

Reaction catalysed:
- (5Z,8Z,11Z,14Z)-eicosatetraenoate + O2 = (12S)-hydroperoxy-(5Z,8Z,10E,14Z)-eicosatetraenoate
Other names: 12-lipoxygenase
Comments:
- The product is rapidly reduced to the corresponding 12S-hydroxy compound.
Class: Oxidoreductases (EC 1.-.-.-) > Acting on single donors with incorporation of molecular oxygen (oxygenases). The oxygen incorporated need not be derived from O2 (EC 1.13.-.-) > With incorporation of two atoms of oxygen (EC 1.13.11.-)
Rhea reactions: (5Z,8Z,11Z,14Z)-eicosatetraenoate + O2 = (12S)-hydroperoxy-(5Z,8Z,10E,14Z)-eicosatetraenoate (RHEA:10428)
Cofactors recorded on its proteins: Fe cation (12)
Pathways recorded on its proteins:
- Lipid metabolism; hydroperoxy eicosatetraenoic acid biosynthesis (12)

Swiss-Prot proteins (12 in 7 organisms):
- Bos taurus (Bovine): ALOX15 (P27479)
- Homo sapiens (Human): ALOX12 (P18054), ALOX15 (P16050)
- Mus musculus (Mouse): Alox12 (P39655), Alox15 (P39654), Alox12e (P55249)
- Oryctolagus cuniculus (Rabbit): ALOX15 (P12530)
- Pongo abelii (Sumatran orangutan) (Pongo pygmaeus abelii): ALOX15 (Q5RBE8)
- Rattus norvegicus (Rat): Alox12 (F1LQ70), Alox15 (Q02759), Alox12e (D3ZQF9)
- Sus scrofa (Pig): ALOX15 (P16469)
